Pathway figure: Transcriptomic and Metabolomic Differences Between Two Saposhnikovia divaricata (Turcz.) Schischk Phenotypes With Single- and Double-Headed Roots
Paper: Transcriptomic and Metabolomic Differences Between Two Saposhnikovia divaricata (Turcz.) Schischk Phenotypes With Single- and Double-Headed Roots. Tao Zhang, et al. Front Bioeng Biotechnol. 2021;9:764093. PMC8581353, F14

Caption: Pathway analysis of flavonoid biosynthesis pathways in single-headed roots and double-headed roots. The proposed metabolic pathways are based on the Kyoto Encyclopedia of Genes and Genomes (KEGG) database of metabolic pathways. The metabolites, written in circle, were detected in this study. Omitted metabolic processes are represented by dashed lines. The rectangle represent the genes. The red colors indicates upregulated expression and green colors indicates downregulated expression.
